Pathway figure: Dual activation of Hedgehog and Wnt/Beta-catenin signaling pathway caused by downregulation of SUFU targeted by miRNA-150 in human gastric cancer
Paper: Dual activation of Hedgehog and Wnt/β-catenin signaling pathway caused by downregulation of SUFU targeted by miRNA-150 in human gastric cancer. Yin Peng, et al. Aging (Albany NY). 2021 Apr 15;13(7):10749-10769. PMC8064165, F8
Text mining of the figure suggests these Homo sapiens genes: LRP6, LRP5, CTNNB1, SUFU, SMO

Caption: Summary of the findings. Dual activation of the Hh and Wnt/β-catenin signaling pathways is induced by miRNA-150 via the downregulation of SUFU expression in human GC.
